Organism: Arabidopsis thaliana (Mouse-ear cress)

Member: Alkaline ceramidase TOD1, gene TOD1 (At5g46220), UniProt Q6DBD7, EC 3.5.1.23
  sphing-4-enine + a fatty acid => an N-acylsphing-4-enine + H2O [RHEA:20856] PMID:25591940
  Location: Golgi apparatus membrane; Single-pass membrane protein
  Evidence for the pathway: experimental (PMID:25591940)
Member: Wax ester synthase/diacylglycerol acyltransferase 1, gene WSD1 (At5g37300), UniProt Q93ZR6, EC 2.3.1.20, 2.3.1.75
  a long chain fatty alcohol + a fatty acyl-CoA = a long-chain alcohol wax ester + CoA [RHEA:38443] PMID:18621978
  an acyl-CoA + a 1,2-diacyl-sn-glycerol = a triacyl-sn-glycerol + CoA [RHEA:10868] PMID:18621978
  Location: Cell membrane; Single-pass membrane protein. Endoplasmic reticulum membrane; Single-pass membrane protein
  Evidence for the pathway: experimental (PMID:18621978)
Member: Wax ester synthase/diacylglycerol acyltransferase 10, gene WSD10 (At5g53380), UniProt Q9FK04, EC 2.3.1.20, 2.3.1.75
  an acyl-CoA + a 1,2-diacyl-sn-glycerol = a triacyl-sn-glycerol + CoA [RHEA:10868]
  a long chain fatty alcohol + a fatty acyl-CoA = a long-chain alcohol wax ester + CoA [RHEA:38443]
  Location: Cell membrane; Single-pass membrane protein. Endoplasmic reticulum membrane; Single-pass membrane protein
  Evidence for the pathway: by similarity
Member: Wax ester synthase/diacylglycerol acyltransferase 11, gene WSD11 (At5g53390), UniProt Q5KS41, EC 2.3.1.20, 2.3.1.75
  an acyl-CoA + a 1,2-diacyl-sn-glycerol = a triacyl-sn-glycerol + CoA [RHEA:10868]
  a long chain fatty alcohol + a fatty acyl-CoA = a long-chain alcohol wax ester + CoA [RHEA:38443]
  Location: Cell membrane; Single-pass membrane protein. Endoplasmic reticulum membrane; Single-pass membrane protein
  Evidence for the pathway: by similarity
Member: Wax ester synthase/diacylglycerol acyltransferase 2, gene WSD2 (At1g72110), UniProt Q9C7H4, EC 2.3.1.20, 2.3.1.75
  an acyl-CoA + a 1,2-diacyl-sn-glycerol = a triacyl-sn-glycerol + CoA [RHEA:10868]
  a long chain fatty alcohol + a fatty acyl-CoA = a long-chain alcohol wax ester + CoA [RHEA:38443]
  Location: Cell membrane; Single-pass membrane protein. Endoplasmic reticulum membrane; Single-pass membrane protein
  Function: Bifunctional wax ester synthase/diacylglycerol acyltransferase (By similarity). Involved in cuticular wax biosynthesis (By similarity).
  Evidence for the pathway: by similarity
Member: Wax ester synthase/diacylglycerol acyltransferase 3, gene WSD3 (At2g38995), UniProt F4IU14, EC 2.3.1.20, 2.3.1.75
  an acyl-CoA + a 1,2-diacyl-sn-glycerol = a triacyl-sn-glycerol + CoA [RHEA:10868]
  a long chain fatty alcohol + a fatty acyl-CoA = a long-chain alcohol wax ester + CoA [RHEA:38443]
  Location: Cell membrane; Single-pass membrane protein. Endoplasmic reticulum membrane; Single-pass membrane protein
  Function: Bifunctional wax ester synthase/diacylglycerol acyltransferase (By similarity). Involved in cuticular wax biosynthesis (By similarity).
  Evidence for the pathway: by similarity
Member: Wax ester synthase/diacylglycerol acyltransferase 4, gene WSD4 (At3g49190), UniProt Q9M3B3, EC 2.3.1.20, 2.3.1.75
  an acyl-CoA + a 1,2-diacyl-sn-glycerol = a triacyl-sn-glycerol + CoA [RHEA:10868]
  a long chain fatty alcohol + a fatty acyl-CoA = a long-chain alcohol wax ester + CoA [RHEA:38443]
  Location: Cell membrane; Single-pass membrane protein. Endoplasmic reticulum membrane; Single-pass membrane protein
  Function: Bifunctional wax ester synthase/diacylglycerol acyltransferase (By similarity). Involved in cuticular wax biosynthesis (By similarity).
  Evidence for the pathway: by similarity
Member: Wax ester synthase/diacylglycerol acyltransferase 5, gene WSD5 (At3g49200), UniProt Q9M3B2, EC 2.3.1.20, 2.3.1.75
  a long chain fatty alcohol + a fatty acyl-CoA = a long-chain alcohol wax ester + CoA [RHEA:38443]
  an acyl-CoA + a 1,2-diacyl-sn-glycerol = a triacyl-sn-glycerol + CoA [RHEA:10868]
  Location: Cell membrane; Single-pass membrane protein. Endoplasmic reticulum membrane; Single-pass membrane protein
  Evidence for the pathway: by similarity
Member: Wax ester synthase/diacylglycerol acyltransferase 6, gene WSD6 (At3g49210), UniProt Q9M3B1, EC 2.3.1.20, 2.3.1.75
  an acyl-CoA + a 1,2-diacyl-sn-glycerol = a triacyl-sn-glycerol + CoA [RHEA:10868]
  a long chain fatty alcohol + a fatty acyl-CoA = a long-chain alcohol wax ester + CoA [RHEA:38443] PMID:30729606
  Location: Cell membrane; Single-pass membrane protein. Endoplasmic reticulum membrane; Single-pass membrane protein. Golgi apparatus membrane; Single-pass membrane protein
  Function: Bifunctional wax ester synthase/diacylglycerol acyltransferase that uses acyl-CoAs with 16, 18 and 20 carbons as substrates, preferably in combination with 16:0ol alcohol (PubMed:30729606). Involved in cuticular wax biosynthesis (By similarity).
  Evidence for the pathway: by similarity
Member: Wax ester synthase/diacylglycerol acyltransferase 7, gene WSD7 (At5g12420), UniProt Q94CK0, EC 2.3.1.20, 2.3.1.75
  an acyl-CoA + a 1,2-diacyl-sn-glycerol = a triacyl-sn-glycerol + CoA [RHEA:10868]
  a long chain fatty alcohol + a fatty acyl-CoA = a long-chain alcohol wax ester + CoA [RHEA:38443] PMID:30729606
  Location: Cell membrane; Single-pass membrane protein. Endoplasmic reticulum membrane; Multi-pass membrane protein. Golgi apparatus membrane; Multi-pass membrane protein
  Evidence for the pathway: by similarity
Member: Wax ester synthase/diacylglycerol acyltransferase 8, gene WSD8 (At5g16350), UniProt Q9FFE8, EC 2.3.1.20, 2.3.1.75
  an acyl-CoA + a 1,2-diacyl-sn-glycerol = a triacyl-sn-glycerol + CoA [RHEA:10868]
  a long chain fatty alcohol + a fatty acyl-CoA = a long-chain alcohol wax ester + CoA [RHEA:38443]
  Location: Cell membrane; Single-pass membrane protein. Endoplasmic reticulum membrane; Single-pass membrane protein
  Evidence for the pathway: by similarity
Member: Wax ester synthase/diacylglycerol acyltransferase 9, gene WSD9 (At5g22490), UniProt Q9FK89, EC 2.3.1.20, 2.3.1.75
  an acyl-CoA + a 1,2-diacyl-sn-glycerol = a triacyl-sn-glycerol + CoA [RHEA:10868]
  a long chain fatty alcohol + a fatty acyl-CoA = a long-chain alcohol wax ester + CoA [RHEA:38443]
  Location: Cell membrane; Single-pass membrane protein. Endoplasmic reticulum membrane; Multi-pass membrane protein
  Evidence for the pathway: by similarity

Pathway: Lipid metabolism in Arabidopsis thaliana (Mouse-ear cress).
